MNXR170858: reaction in the MetaNetX namespace

Reaction: N-(acetyl)-sphing-4-enine (MNXM1107513) + 1-octadecanoyl-2-(5Z,8Z,11Z,14Z-eicosatetraenoyl)-sn-glycero-3-phosphocholine (MNXM739502) = 2-(5Z,8Z,11Z,14Z)-eicosatetraenoyl-sn-glycero-3-phosphocholine (MNXM1369680) + 1-octadecanoyl-N-(acetyl)-sphing-4-enine (MNXM146051)
Mass and charge balanced.
Compounds:
- N-(acetyl)-sphing-4-enine (MNXM1107513; chebi:46979), C20H39NO3, charge 0, SMILES CCCCCCCCCCCCC/C=C/[C@@H](O)[C@H](CO)NC(C)=O
- 1-octadecanoyl-2-(5Z,8Z,11Z,14Z-eicosatetraenoyl)-sn-glycero-3-phosphocholine (MNXM739502; chebi:74965), C46H84NO8P, charge 0, SMILES CCCCC/C=C\C/C=C\C/C=C\C/C=C\CCCC(=O)O[C@H](COC(=O)CCCCCCCCCCCCCCCCC)COP(=O)([O-])OCC[N+](C)(C)C
- 2-(5Z,8Z,11Z,14Z)-eicosatetraenoyl-sn-glycero-3-phosphocholine (MNXM1369680; chebi:76079), C28H50NO7P, charge 0, SMILES CCCCC/C=C\C/C=C\C/C=C\C/C=C\CCCC(=O)O[C@H](CO)COP(=O)([O-])OCC[N+](C)(C)C
- 1-octadecanoyl-N-(acetyl)-sphing-4-enine (MNXM146051; chebi:76074), C38H73NO4, charge 0, SMILES CCCCCCCCCCCCC/C=C/[C@@H](O)[C@H](COC(=O)CCCCCCCCCCCCCCCCC)NC(C)=O

The same reaction in each source database:
- Rhea 57120: 1-octadecanoyl-2-(5Z,8Z,11Z,14Z-eicosatetraenoyl)-sn-glycero-3-phosphocholine + N-(acetyl)-sphing-4-enine = 1-octadecanoyl-N-(acetyl)-sphing-4-enine + 2-(5Z,8Z,11Z,14Z)-eicosatetraenoyl-sn-glycero-3-phosphocholine
